Fra a 1 allergen, Fragaria ananassa
Rattus norvegicus, Comparative Toxicogenomics Database, MeSH C517508

Interactions in context:
- Fra a 1 allergen, Fragaria ananassa inhibits the reaction [Cadmium Chloride results in increased expression of BAX mRNA] (PMID 28110594)
- Fra a 1 allergen, Fragaria ananassa inhibits the reaction [Cadmium Chloride results in decreased expression of BCL2 mRNA] (PMID 28110594)
- Fra a 1 allergen, Fragaria ananassa inhibits the reaction [Cadmium Chloride results in increased expression of CASP3 mRNA] (PMID 28110594)
- Fra a 1 allergen, Fragaria ananassa inhibits the reaction [Cadmium Chloride results in decreased expression of CAT protein] (PMID 28110594)
- Fra a 1 allergen, Fragaria ananassa inhibits the reaction [Cadmium Chloride results in decreased expression of GPX1 protein] (PMID 28110594)
- Fra a 1 allergen, Fragaria ananassa inhibits the reaction [Cadmium Chloride results in decreased expression of GSR protein] (PMID 28110594)
- Fra a 1 allergen, Fragaria ananassa inhibits the reaction [Cadmium Chloride results in decreased expression of SOD1 protein] (PMID 28110594)
- Fra a 1 allergen, Fragaria ananassa inhibits the reaction [Cadmium Chloride results in increased expression of TNF mRNA] (PMID 28110594)

Effects on cell and tissue processes:
- Fra a 1 allergen, Fragaria ananassa inhibits the reaction [Cadmium Chloride results in increased positive regulation of reactive oxygen species biosynthetic process], in Liver (PMID 28110594)
